Pathway figure: Schematic signaling pathway of CuB effects
Paper: Cucurbitacin B Induces Hypoglycemic Effect in Diabetic Mice by Regulation of AMP-Activated Protein Kinase Alpha and Glucagon-Like Peptide-1 via Bitter Taste Receptor Signaling. Kang-Hoon Kim, et al. Front Pharmacol. 2018;9:1071. PMC6161541, F7
Candidate Homo sapiens genes, from OCR of the figure and alias matching: TAS2R10, CAMKK2, PRKAA1

Caption: Schematic signaling pathway of CuB effects. The schematic signaling pathway of CuB in differentiated enteroendocrine L-cells.
